Drug group: Gelatin agent
KEGG drug group DG00181

Members:
D00115  Gelatin (JP18/NF)  <JP>
D06426  Purified gelatin (JP18)
D06428  Gelatin film, absorbable
D06429  Gelatin sponge, absorbable

Comment:
ATC code: B05AA06
